EBNA3C Augments Pim-1 Mediated Phosphorylation and Degradation of p21 to Promote B-Cell Proliferation
EBNA3C Augments Pim-1 Mediated Phosphorylation and Degradation of p21 to Promote B-Cell Proliferation. Shuvomoy Banerjee, et al. PLoS Pathog. 2014 Aug;10(8):e1004304. PMC4133388, F13

EBNA3C interacts with oncogenic serine/threonine Pim-1 kinase. This molecular association stabilizes Pim-1 by inhibiting its Poly-ubiquitination. EBNA3C also promotes Pim-1 mediated p21 degradation. EBNA3C contributes to B-cell proliferation by activating oncogenic Pim-1 which leads to inhibition of the growth suppressive property of p21 as well as impeding intrinsic apoptosis signaling. This molecular strategy for oncogenic Pim-1 kinase targeted by EBNA3C for inhibition of p21 function, and it can be a potential therapeutic target for EBV-associated malignancies.

Possible Homo sapiens genes, matched automatically to the figure's text: PIM1, LONP1, CDKN1A, TCEAL1, NSG1, H3P16, APAF1
